# transcription factor SOX5/6/13 (SOX group D)
KEGG ortholog K09269
Symbol: SOX5_6_13

[Diseases]
  Lamb-Shaffer syndrome (H02156)
  Tolchin-Le Caignec syndrome (H02769)

[Functional classification]
  KEGG Orthology (KO) > Brite Hierarchies > Protein families: genetic information processing > Transcription factors
  Transcription factors > Eukaryotic type > beta-Scaffold factors with minor groove contacts > HMG SOX

[Genes in model organisms]
  Homo sapiens (human): SOX6, SOX5, SOX13
  Mus musculus (house mouse): Sox13, Sox5, Sox6
  Rattus norvegicus (rat): Sox5, Sox13, Sox6
  Danio rerio (zebrafish): sox13, sox6, sox5

[References]
  Bowles J et al. Phylogeny of the SOX family of developmental transcription factors based on sequence and structural indicators. Dev Biol 227:239-55 (2000) doi:10.1006/dbio.2000.9883
  Kido S et al. Cloning and characterization of mouse mSox13 cDNA. Gene 208:201-6 (1998) PMID:9524265
  Lefebvre V et al. A new long form of Sox5 (L-Sox5), Sox6 and Sox9 are coexpressed in chondrogenesis and cooperatively activate the type II collagen gene. EMBO J 17:5718-33 (1998) PMID:9755172
